Curated chemical-gene interactions, Comparative Toxicogenomics Database
Organism: Mus musculus

Interactions in context:
- the compound inhibits the reaction [Carbon Tetrachloride results in increased expression of CASP3 protein] (PMID 24530446)
- the compound inhibits the reaction [Carbon Tetrachloride results in increased expression of CASP8 protein] (PMID 24530446)
- the compound inhibits the reaction [Carbon Tetrachloride results in decreased expression of CAT protein] (PMID 24530446)
- the compound inhibits the reaction [Carbon Tetrachloride results in increased activity of GPT protein] (PMID 24530446)
- the compound inhibits the reaction [Carbon Tetrachloride results in increased expression of IL6 protein] (PMID 24530446)
- the compound inhibits the reaction [Carbon Tetrachloride results in increased expression of NOS2 protein] (PMID 24530446)
- the compound inhibits the reaction [Carbon Tetrachloride results in increased expression of PTGS2 protein] (PMID 24530446)

Compound: neohesperidin dihydrochalcone (MeSH C013613)
